Organism: Various betaproteobacteria
Source: RegPrecise 3
Regulator type: Transcription factor
Regulation mode: repressor
Genomes: Chromobacterium violaceum ATCC 12472 (10 genes); Laribacter hongkongensis HLHK9 (9 genes)
Most common sites: TGGATACGTCTATACGTTTATA, TATAAACGTATAGACGTATCCA

Regulated gene orthologs, most conserved first:
- phnG (Methylphosphonate degradation complex, carbon-phosphorus lyase subunit PhnG): 2 of 2 genomes (CV1846, LHK_01587)
- phnH (Methylphosphonate degradation complex, carbon-phosphorus lyase subunit PhnH): 2 of 2 genomes (CV1845, LHK_01586)
- phnI (Methylphosphonate degradation complex, carbon-phosphorus lyase subunit PhnI): 2 of 2 genomes (CV1844, LHK_01585)
- phnJ (Methylphosphonate degradation complex, carbon-phosphorus lyase subunit PhnJ): 2 of 2 genomes (CV1843, LHK_01584)
- phnK (Methylphosphonate degradation complex, carbon-phosphorus lyase subunit PhnK): 2 of 2 genomes (CV1842, LHK_01583)
- phnL (Methylphosphonate degradation complex, carbon-phosphorus lyase subunit PhnL): 2 of 2 genomes (CV1841, LHK_01582)
- phnM (Alpha-D-ribose-1-methylphosphonate-5-triphosphate hydrolase): 2 of 2 genomes (CV1840, LHK_01581)
- phnF (Transcriptional regulator for phosphonate utilization, GntR family): 2 of 2 genomes (CV1847, LHK_01588)
- phnN (Ribose 1,5-bisphosphokinase activity (phosphoribosyl diphosphate forming)): 2 of 2 genomes (CV1849, LHK_01589)
- rcsF (Protein RcsF involved in phosphonates utilization): 1 of 2 genomes (CV1848)

Regulog: PhnF - Various betaproteobacteria
Biological process: Phosphonate utilization
Regulator family: GntR/Others
